Candidate Homo sapiens genes, from OCR of the figure and alias matching: KIF7, SUFU, SMO, PTCH1, GRK2, INPP5E, GPR161, EVC, EVC2, PPFIA1, PDE4D

Caption: A simplistic view of Hh signal transduction is portrayed in the upper panels. Recent updates on Hh signaling are depicted in the lower panels. (A) In the absence of Hh ligand, Ptch1 inhibits Smo activation and ciliary localization. Low levels of Kif7, Sufu, and full-length Gli (GliFL) enter the primary cilium (PC), which promotes GliFL processing into a repressor form (GliR) after phosphorylation by PKA, GSK3, and CK1. GliR blocks transcription of Hh target genes. (B) When Hh ligand binds Ptch1, both ligand and receptor are internalized and degraded. Smo is phosphorylated by CK1 and GRK2, assumes an active conformation, and moves into the primary cilium (PC). Kif7, Sufu, and Gli also accumulate in the PC, where activated Smo promotes Sufu-Gli dissociation and activation of Gli (GliA). GliA shuttles into the nucleus and induces target gene transcription. (C) The PC-localized phosphatase, Inpp5e, maintains a PC lipid composition enriched with the phosphoinositide PI(4)P, which regulates ciliary localization of Hh pathway modulators such as the orphan GPCR, Gpr161. In the absence of Hh ligand, Gpr161 localizes to the PC and promotes production of cAMP, likely via Gαs-mediated activation of adenylyl cyclase, thereby repressing Hh signaling. In the nucleus, the PRC2 complex maintains repressive H3K27me3 to block target gene expression. (D) Hh ligand binding to Ptch1 promotes Smurf-mediated ubiquitination, endocytosis, and degradation of Ptch1. Smo becomes activated and its activity can be enhanced by lipid-based modulators, such as oxysterols, which bind to an extracellular domain in Smo. Activated Smo translocates to the PC and can localize at a specialized compartment called the EvC zone; from here Smo transmits signals to activate Gli. Hh stimulation also promotes the formation of a Kif7 complex with the scaffolding protein PPFIA1 and the phosphatase PP2A, resulting in Kif7 dephosphorylation and translocation to the tip of the PC. In the nucleus, Hh activation recruits Jmjd3, which activates target genes by displacing PRC2, enzymatically removing H3K27me3, and recruiting the Set1/MLL H3K4 methyltransferase complex. Also, active Hh signaling induces Eya1/Six1-mediated transcription of Nrp. The Nrp ligand Sema3 promotes recruitment of the phosphodiesterase PDE4D to the Nrp cytoplasmic domain, where it degrades cAMP and therefore reduces PKA levels.
Paper: Hedgehog signal transduction: key players, oncogenic drivers, and cancer therapy. Ekaterina Pak, et al. Dev Cell. ;38(4):333-344. PMC5017307, Figure 1
Pathway figure: Hedgehog signal transduction: key players, oncogenic drivers, and cancer therapy
